Succinate dehydrogenase [ubiquinone] flavoprotein subunit, mitochondrial (SDH1, YKL148C, UniProt Q00711); also called Flavoprotein subunit of complex II, FP

Organism: Saccharomyces cerevisiae S288C
EC: 1.3.5.1
Location: Mitochondrion inner membrane; Peripheral membrane protein; Matrix side
General function: Involved in electron carrier activity
Specific function: Catalytic subunit of succinate dehydrogenase (SDH) that is involved in complex II of the mitochondrial electron transport chain and is responsible for transferring electrons from succinate to ubiquinone (coenzyme Q). SDH1 and SDH2 form the catalytic dimer. Electrons flow from succinate to the FAD bound to SDH1, and sequentially through the iron-sulfur clusters bound to SDH2 and enter the membrane dimer formed by SDH3 and SDH4

Pathways
Oxidative phosphorylation (PW002461); Citrate cycle (TCA cycle) (ec00020); Oxidative phosphorylation (ec00190)

Metabolites
Ubiquinone Q1; Fumaric acid; Succinic acid; ubiquinol

Gene Ontology
Function: catalytic activity; oxidoreductase activity, acting on the CH-CH group of donors; binding; nucleoside binding; purine nucleoside binding; adenyl nucleotide binding; FAD or FADH2 binding; oxidoreductase activity; electron carrier activity
Process: acetyl-CoA metabolic process; acetyl-CoA catabolic process; tricarboxylic acid cycle; metabolic process; generation of precursor metabolites and energy; cellular metabolic process; electron transport chain; oxidation reduction; cofactor metabolic process; coenzyme metabolic process

References
PMID 1518827, PMID 1511876, PMID 1577780, PMID 8091859, PMID 8196765, PMID 8120006, PMID 11502169, PMID 8026509, PMID 11803020, PMID 14562106, PMID 19628817, PMID 14672929